GPATCH1: pathway-derived functional interactions
Reactome functional interaction network. Organism: Homo sapiens.

- GPATCH1 acts on [catalysis, shared input] CACTIN, DDX41, DHX8, FAM32A, FAM50A, PRKRIP1, PRPF18, SDE2, SLU7, STEEP1.
- GPATCH1 is acted on by [catalysis, same complex, shared input] ACIN1, ALYREF, AQR, BCAS2, BUD31, CCDC12, CDC40, CDC5L, CHERP, CRNKL1, CTNNBL1, CWC15, CWC22, DDX39B, DDX46, DDX5, DHX15, EFTUD2, EIF4A3, FUS, GTF2F1, GTF2F2, HNRNPA1, HNRNPA2B1, HNRNPA3, HNRNPC, HNRNPD, HNRNPF, HNRNPH1, HNRNPH2, HNRNPK, HNRNPL, HNRNPM, HNRNPR, HNRNPU, HSPA8, ISY1, MTREX, NCBP1, NCBP2, PCBP1, PCBP2, PHF5A, PLRG1, PNN, POLR2A, POLR2B, POLR2C, POLR2D, POLR2E, POLR2F, POLR2G, POLR2H, POLR2I, POLR2J, POLR2K, POLR2L, PPIE, PPIL1, PPIL2, PPIL3, PQBP1, PRCC, PRPF19, PRPF8, PTBP1, PUF60, RBM10, RBM17, RBM22, RBMX, RNPS1, SAP18, SMNDC1, SNRNP200, SNRNP40, SNRPA1, SNRPB, SNRPB2, SNRPD1, SNRPD2, SNRPD3, SNRPE, SNRPF, SNRPG, SNRPN, SNW1, SRRM1, SRRM2, SRRT, SRSF1, SRSF10, SRSF11, SRSF12, SRSF2, SRSF3, SRSF4, SRSF5, SRSF6, SRSF7, SRSF8, SRSF9, TRA2B, U2SURP, WBP11, XAB2, YBX1, ZNF830.
- GPATCH1 is acted on by [catalysis, shared input] BUD13, CWC27, DDX42, DHX16, GPKOW, MFAP1, RBMX2, RNF113A, SF3A1, SF3A2, SF3A3, SF3B1, SF3B2, SF3B3, SF3B4, SF3B5, SF3B6, SNIP1.
- GPATCH1 is functionally linked, without direction, to [same complex, shared input] CASC3, CWC25, DHX35, DHX38, MAGOH, MAGOHB, NSRP1, PPIG, PPIL4, PPWD1, RBM8A, SYF2, UPF3B, WDR70, YJU2.